MNXR99182: Fatty-acid--CoA ligase

Reaction: (8Z,11Z,14Z)-eicosatrienoyl-CoA (MNXM1104037) + diphosphate (MNXM11) + AMP (MNXM728294) = (8Z,11Z,14Z)-eicosatrienoate (MNXM1370278) + ATP (MNXM3) + CoA (MNXM727276)
Mass and charge balanced.
Compounds:
- (8Z,11Z,14Z)-eicosatrienoyl-CoA (MNXM1104037; chebi:74264), C41H64N7O17P3S, charge -4, SMILES CCCCC/C=C\C/C=C\C/C=C\CCCCCCC(=O)SCCNC(=O)CCNC(=O)[C@H](O)C(C)(C)COP(=O)([O-])OP(=O)([O-])OC[C@H]1O[C@@H](N2C=NC3=C2N=CN=C3N)[C@H](O)[C@@H]1OP(=O)([O-])[O-]
- diphosphate (MNXM11; chebi:33019), HO7P2, charge -3, SMILES [H]OP(=O)([O-])OP(=O)([O-])[O-]
- AMP (MNXM728294; chebi:456215), C10H12N5O7P, charge -2, SMILES NC1=NC=NC2=C1N=CN2[C@@H]1O[C@H](COP(=O)([O-])[O-])[C@@H](O)[C@H]1O
- (8Z,11Z,14Z)-eicosatrienoate (MNXM1370278; chebi:71589), C20H33O2, charge -1, SMILES CCCCC/C=C\C/C=C\C/C=C\CCCCCCC(=O)[O-]
- ATP (MNXM3; chebi:30616), C10H12N5O13P3, charge -4, SMILES NC1=NC=NC2=C1N=CN2[C@@H]1O[C@H](COP(=O)([O-])OP(=O)([O-])OP(=O)([O-])[O-])[C@@H](O)[C@H]1O
- CoA (MNXM727276; chebi:57287), C21H32N7O16P3S, charge -4, SMILES CC(C)(COP(=O)([O-])OP(=O)([O-])OC[C@H]1O[C@@H](N2C=NC3=C2N=CN=C3N)[C@H](O)[C@@H]1OP(=O)([O-])[O-])[C@@H](O)C(=O)NCCC(=O)NCCS

The same reaction in each source database:
- BiGG FACOAL203 (Fatty-acid--CoA ligase): AMP C10H12N5O7P + Diphosphate + Dihomo-gamma-linolenyl coenzyme A = ATP C10H12N5O13P3 + Coenzyme A + Dihomo-gamma-linolenic acid (n-6)
- BiGG HMR_2994 (Long-Chain-Fatty-Acid Coenzyme A Ligase): AMP C10H12N5O7P + Diphosphate + Dihomo-gamma-linolenyl coenzyme A = Coenzyme A + ATP C10H12N5O13P3 + Dihomo-gamma-linolenic acid (n-6)
- VMH FACOAL203: ATP + Coenzyme A + dihomo-gamma-linolenic acid (n-6) => AMP + Diphosphate + dihomo-gamma-linolenyl coenzyme A
- VMH HMR_2994: ATP + Coenzyme A + dihomo-gamma-linolenic acid (n-6) => AMP + Diphosphate + dihomo-gamma-linolenyl coenzyme A
